MNXR130170: hydroxyacylglutathione hydrolase

Reaction: beta-Ethoxy-alpha-D-hydroxybutyrate (MNXM167303) + glutathione (MNXM490899) = S-(beta-Ethoxy-alpha-D-hydroxybutyryl)glutathione (MNXM169037) + H2O (WATER)
Not balanced or not checked.
Compounds:
- beta-Ethoxy-alpha-D-hydroxybutyrate (MNXM167303; sabiorkM:26098)
- glutathione (MNXM490899; chebi:57925), C10H16N3O6S, charge -1, SMILES [NH3+][C@@H](CCC(=O)N[C@@H](CS)C(=O)NCC(=O)[O-])C(=O)[O-]
- S-(beta-Ethoxy-alpha-D-hydroxybutyryl)glutathione (MNXM169037; sabiorkM:26099)
- H2O (WATER; mnx:WATER), H2O, charge 0, SMILES [H]O[H]
EC numbers: 3.1.2.6 (hydroxyacylglutathione hydrolase)

The same reaction in each source database:
- SABIO-RK 10938: H2O + S-(beta-Ethoxy-alpha-D-hydroxybutyryl)glutathione = Reduced glutathione + beta-Ethoxy-alpha-D-hydroxybutyrate
